RHEA:14649: demethyllactenocin mycarosyltransferase

Enzyme classification: EC 2.4.1.318, demethyllactenocin mycarosyltransferase
Equation: dTDP-beta-L-mycarose + demethyllactenocin = demethylmacrocin + dTDP + H(+)
Left side:
- dTDP-beta-L-mycarose [dTDP-β-L-mycarose(2−)]: CHEBI:76814; formula C17H26N2O14P2, charge -2; SMILES Cc1cn([C@H]2C[C@H](O)[C@@H](COP(=O)([O-])OP(=O)([O-])O[C@@H]3C[C@@](C)(O)[C@@H](O)[C@H](C)O3)O2)c(=O)[nH]c1=O
- demethyllactenocin [demethyllactenocin(1+)]: CHEBI:76810; formula C37H62NO14, charge 1; SMILES CC[C@H]1OC(=O)C[C@@H](O)[C@H](C)[C@@H](O[C@@H]2O[C@H](C)[C@@H](O)[C@H]([NH+](C)C)[C@H]2O)[C@@H](CC=O)C[C@@H](C)C(=O)/C=C/C(C)=C/[C@@H]1CO[C@@H]1O[C@H](C)[C@@H](O)[C@@H](O)[C@H]1O
Right side:
- demethylmacrocin [demethylmacrocin(1+)]: CHEBI:76819; formula C44H74NO17, charge 1; SMILES CC[C@H]1OC(=O)C[C@@H](O)[C@H](C)[C@@H](O[C@@H]2O[C@H](C)[C@@H](O[C@H]3C[C@@](C)(O)[C@@H](O)[C@H](C)O3)[C@H]([NH+](C)C)[C@H]2O)[C@@H](CC=O)C[C@@H](C)C(=O)/C=C/C(C)=C/[C@@H]1CO[C@@H]1O[C@H](C)[C@@H](O)[C@@H](O)[C@H]1O
- dTDP [dTDP(3−)]: CHEBI:58369; formula C10H13N2O11P2, charge -3; SMILES Cc1cn([C@H]2C[C@H](O)[C@@H](COP(=O)([O-])OP(=O)([O-])[O-])O2)c(=O)[nH]c1=O
- H(+) [hydron]: CHEBI:15378; formula H, charge 1; SMILES [H+]
Reaction SMILES (left to right): CC1=CN([C@H]2C[C@H](O)[C@@H](COP(=O)([O-])OP(=O)([O-])O[C@@H]3C[C@@](C)(O)[C@@H](O)[C@H](C)O3)O2)C(=O)NC1=O.CC[C@H]1OC(=O)C[C@@H](O)[C@H](C)[C@@H](O[C@@H]2O[C@H](C)[C@@H](O)[C@H]([NH+](C)C)[C@H]2O)[C@@H](CC=O)C[C@@H](C)C(=O)/C=C/C(C)=C/[C@@H]1CO[C@@H]1O[C@H](C)[C@@H](O)[C@@H](O)[C@H]1O>>CC[C@H]1OC(=O)C[C@@H](O)[C@H](C)[C@@H](O[C@@H]2O[C@H](C)[C@@H](O[C@H]3C[C@@](C)(O)[C@@H](O)[C@H](C)O3)[C@H]([NH+](C)C)[C@H]2O)[C@@H](CC=O)C[C@@H](C)C(=O)/C=C/C(C)=C/[C@@H]1CO[C@@H]1O[C@H](C)[C@@H](O)[C@@H](O)[C@H]1O.CC1=CN([C@H]2C[C@H](O)[C@@H](COP(=O)([O-])OP(=O)([O-])[O-])O2)C(=O)NC1=O.[H+]
Status: approved, chemically balanced.
Cross-references: MetaCyc RXN-15058; KEGG R06452

Enzymes curated in Swiss-Prot (1 proteins, 1 organisms):
- Streptomyces fradiae (Streptomyces roseoflavus): tylCV, Demethyllactenocin mycarosyltransferase (Q9XC67; experimental; PMID:10658660)

Literature: PMID:10658660
